Organisms with evidence: Williopsis mrakii, Neurospora crassa
Source: MetaCyc

Reactions in order:
1. aci-nitroethane + oxygen + FMNH2 => acetaldehyde + nitrite + H2O + FMN + 2 H+ (EC 1.13.12.16)
   enzyme: ethylnitronate monooxygenase [Cyberlindnera mrakii], encoded by 2-NPD (Q12723); cofactors: FAD; inhibited by serotonin, (R)-adrenaline, 2-naphthol, catechol, iodide (competitive), nitromethane (noncompetitive), hydroxyquinol, fluoride (competitive), 1-butanal (competitive), tiron, sulfite, hydroquinone, NADPH, iodoacetate, nitrite (competitive), resorcinol, bromide (competitive), nitroblue tetrazolium, 1-hexanal (competitive), 1-propanal (competitive), N-ethylmaleimide, 5-hydroxy-L-tryptophan, chloride (competitive), 1-pentanal (competitive), glutathione, p-chloromercuribenzoate, pyrogallol, 1-naphthol, nitrate (competitive), NADH, L-dithiothreitol, thiophenol, L-cysteine, phloroglucinol
   enzyme: ethylnitronate monooxygenase [Neurospora crassa], encoded by ncd-2 (G17A4.200); cofactors: FMN; inhibited by glutathione, nitroblue tetrazolium, L-dithiothreitol, iodoacetate, 2-mercaptoethanol
2. nitrite + 3 NAD(P)H + 5 H+ => ammonium + 3 NAD(P)+ + 2 H2O (EC 1.7.1.4)
   enzyme: nitrite reductase [Neurospora crassa], encoded by nit-6 (NCU04720); cofactors: a [4Fe-4S] iron-sulfur cluster, siroheme, FAD; inhibited by hydrogensulfite (competitive), carbon monoxide, hydrogen cyanide (competitive), HS- (noncompetitive), o-phenanthroline (noncompetitive)

Genes (3): 2-NPD, ncd-2, nit-6

The pathway described above is: alkylnitronates degradation

Identifier: PWY-723
Synonyms: alkylnitronates degradation,2-nitropropane degradation
Pathway class: Degradation/Utilization/Assimilation - Other
Expected taxonomic range: Fungi
Key reactions: ethylnitronate monooxygenase
